One subsystem of iCstr1116FB23 (BioModels MODEL2304270004), a genome-scale metabolic model of Corynebacterium striatum: 11 reactions and 7 genes.

- ATP + Deoxyribose -> 2-Deoxy-D-ribose 5-phosphate + ADP + H+ in the default. Deoxyribokinase (EC 2.7.1.15), no gene assigned. KEGG R02750; MetaNetX MNXR97781.
- 2-Deoxy-D-ribose 5-phosphate -> Acetaldehyde + Glyceraldehyde 3-phosphate in the default. Deoxyribose-phosphate aldolase (EC 4.1.2.4), encoded by I6I73_11210. Rhea 12821, 12822; KEGG R01066; MetaNetX MNXR97787.
- Glyceraldehyde 3-phosphate + Sedoheptulose 7-phosphate <-> D-Erythrose 4-phosphate + D-Fructose 6-phosphate in the default. Transaldolase (EC 2.2.1.2), encoded by I6I73_01650. Rhea 17053, 17054; KEGG R01827; MetaNetX MNXR104715.
- D-Erythrose 4-phosphate + D-Xylulose 5-phosphate <-> D-Fructose 6-phosphate + Glyceraldehyde 3-phosphate in the default. Transketolase (EC 2.2.1.1), encoded by I6I73_01645. Rhea 27626, 27627; KEGG R01830; MetaNetX MNXR104869.
- 2-Deoxy-D-ribose 1-phosphate <-> 2-Deoxy-D-ribose 5-phosphate in the default. Phosphopentomutase 2 (deoxyribose) (EC 5.4.2.7), no gene assigned. Rhea 25205, 25206; KEGG R02749; MetaNetX MNXR103116.
- ATP + (R)-Glycerate -> D-Glycerate 2-phosphate + ADP + H+ in the default. Glycerate kinase (EC 2.7.1.165, 2.7.1.31), encoded by I6I73_11920. Rhea 27377, 27378; KEGG R08572; MetaNetX MNXR100329.
- ATP + D-Gluconate <-> 6-Phospho-D-gluconate + ADP + H+ in the default. Gluconokinase (EC 2.7.1.12), no gene assigned. Rhea 19433, 19434; KEGG R01737; MetaNetX MNXR100390.
- 6-Phospho-D-gluconate + Nicotinamide adenine dinucleotide phosphate -> CO2 + Nicotinamide adenine dinucleotide phosphate - reduced + D-Ribulose 5-phosphate in the default. Phosphogluconate dehydrogenase (EC 1.1.1.351, 1.1.1.44), encoded by I6I73_01250. Rhea 10116, 10117; KEGG R01528; MetaNetX MNXR100389.
- D-Ribulose 5-phosphate <-> D-Xylulose 5-phosphate in the default. Ribulose 5-phosphate 3-epimerase (EC 5.1.3.1), encoded by I6I73_01735. Rhea 13677, 13678; KEGG R01529; MetaNetX MNXR104083.
- 6-phospho-D-glucono-1,5-lactone + H2O -> 6-Phospho-D-gluconate + H+ in the default. 6-phosphogluconolactonase (EC 3.1.1.31), encoded by I6I73_01665. Rhea 12556, 12557; KEGG R02035; MetaNetX MNXR102539.
- ATP + D-Ribose 1,5-bisphosphate -> ADP + 5-Phospho-alpha-D-ribose 1-diphosphate in the default. Ribose-1,5-bisphosphokinase (EC 2.7.4.23), no gene assigned. Rhea 20109, 20110; KEGG R06836; MetaNetX MNXR103407.

Genes: I6I73_11210, I6I73_11920, I6I73_01250, I6I73_01665, I6I73_01735, I6I73_01650, I6I73_01645

Subsystem: Pentose phosphate pathway